Positive and negative regulators of hepcidin synthesis
Inherited iron overload disorders. Alberto Piperno, et al. Transl Gastroenterol Hepatol. 2020;5:25. PMC7063521, Figure 1

Positive and negative regulators of hepcidin synthesis. Hepcidin regulators are activated by different stimuli: positive (iron status, inflammation), and negative (erythropoietic activity, and hypoxia). HFE is a component of an iron-sensing complex that involves interactions with diferric transferrin (Tf-Fe2), transferrin receptors (TFR-1 and TFR-2) at the plasma membrane of hepatocytes. High concentrations of Tf-Fe2 displace HFE from TFR1, which then forms a complex with TFR2 and HJV to promote bone morphogenetic protein (BMP)/SMAD signaling to hepcidin (,). HJV is a GPI-linked protein that activates hepcidin as a co-receptor for BMP cytokines. Only BMP2 and BMP6 have been so far demonstrated to activate hepcidin in vivo (,,,). In the liver, hepcidin is expressed only in hepatocytes while BMP2 and BMP6 are expressed almost exclusively in liver sinusoidal endothelial cells (LSECs) suggesting a paracrine function of these ligands (). How LSECs sense changes in body iron levels and upregulate BMP2 and BMP6 is still to be defined. Two types of BMP receptors, type I (BMPRI) and type II (BMPRII) are involved in this pathway, and both types, as well as their ligands, act as dimers. The regulatory SMADs (R-SMADs), SMAD1, SMAD5, and SMAD8 are the mediators of BMP signalling, as they are phosphorylated by activated BMPRIs. The common SMAD4 translocates to the nucleus in complex with the R-SMADs to induce the expression of genes regulated by BMP-responsive elements, as hepcidin. BMP/SMAD signaling to hepcidin is suppressed by matriptase 2, a serine protease, codified by TMPRSS6 that cleaves and generates a soluble form of HJV. Erythroferrone (ERFE), a TNFα-like protein released by mature erythroblasts in condition of enhanced erythropoiesis, is a major candidate of erythropoiesis-induced hepcidin suppression (). Platelet-derived growth factor-BB (PDGF-BB) is the candidate of hypoxia-induced hepcidin inhibition by the hypoxia-inducible factor (HIF), likely produced by a non-erythroid Ter119neg population under hypoxia stimuli (,). Infection and inflammation markedly increase hepcidin synthesis through the interaction of interleukin 6 (IL6) with its receptor (IL6R) and STAT3 pathway ().

Automatic matches of the figure's words to Homo sapiens gene names (unchecked): BMP2, BMP6, TFR2, HFE, HJV, SMAD4, ERFE, STAT3, TMPRSS6
